Wnt Signaling Pathways: A Role in Pain Processing
Wnt Signaling Pathways: A Role in Pain Processing. Yiting Tang, et al. Neuromolecular Med. 2022;24(3):233-249. PMC9402773, F2

Overview of the canonical Wnt signaling pathways—Wnt OFF. Beta-catenin is mediated by the ubiquitin pathway in the absence of Wnt stimulation. Beta-catenin forms a destruction complex with Axin, APC, GSK-3, CK1 and protein phosphatase 2A. Beta-catenin is phosphorylated by GSK-3 and CK1. After phosphorylation and ubiquitination, β-catenin is degraded by the proteasome. The elimination of cellular β-catenin depletes its pool to translocate to the nucleus, and thus, inhibits the expression of Wnt target genes

Automatic matches of the figure's words to Homo sapiens gene names (unchecked): APC, GSK3B, CTNNB1
